Prm1 (MGI:MGI:97765)
GO-CAM causal activity model. Organism: Mus musculus.

Annotated activities:
- Prm1 has DNA binding [PMID 3676400]
- Prm1 acts causally upstream of or within chromosome condensation [PMID 3676400]
- Prm1 acts causally upstream of or within spermatid development (occurs in spermatid; occurs in testis) [PMID 11326282]
- Prm1 acts causally upstream of or within nucleus organization (occurs in spermatid; occurs in testis) [PMID 11326282]
Other statements:
- Prm1 (located in not cytoplasm) [PMID 8185929]
- Prm1 (located in nucleus (part of epididymis; part of sperm)) [PMID 14680821]
- Prm1 (located in nucleus (part of sperm; part of testis)) [PMID 8618919]
- Prm1 (located in nucleus (part of spermatid; part of testis)) [PMID 14680821]
- Prm1 (located in nucleus) [PMID 8185929]